Possible reaction products of glucosinolate hydrolysis and hypothetical biosynthetic pathway of macamides
Progress on the Chemical Constituents Derived from Glucosinolates in Maca (Lepidium meyenii). Yan-Jie Huang, et al. Nat Prod Bioprospect. 2018 Dec;8(6):405-412. PMC6224809, F1

Possible reaction products of glucosinolate hydrolysis and hypothetical biosynthetic pathway of macamides. It is assumed that macamides are derived from two main substrates: free fatty acids and benzylamine. These two main substrates arise from the hydrolysis of membrane and storage lipids, and glucosinolates, respectively. The oxidation of free fatty acids bring macaenes out
